An enzyme

[Reaction]
- butane + NADH + H+ + O2 = butan-1-ol + NAD+ + H2O

[Reactions in KEGG]
- Butane + NADH + H+ + Oxygen <=> 1-Butanol + NAD+ + H2O (R11448)

[Substrates]
- butane; NADH; H+; O2

[Products]
- butan-1-ol; NAD+; H2O

[Pathways]
- Butanoate metabolism (map00650)
- Metabolic pathways (map01100)
- Microbial metabolism in diverse environments (map01120)

This enzyme is butane monooxygenase (soluble).
EC 1.14.13.230
Class: Oxidoreductases > Acting on paired donors, with incorporation or reduction of molecular oxygen > With NADH or NADPH as one donor, and incorporation of one atom of oxygen into the other donor
Systematic name: butane,NADH:oxygen oxidoreductase
Also called: sBMO; bmoBCDXYZ (gene names)

[Comment]
- The enzyme, characterized from the bacterium Thauera butanivorans, is similar to EC 1.14.13.25, methane monooxygenase (soluble), but has a very low activity with methane. It comprises three components - a carboxylate-bridged non-heme di-iron center-containing hydroxylase (made of three different subunits), a flavo-iron sulfur-containing NADH-oxidoreductase, and a small regulatory component protein. The enzyme can also act on other C3-C6 linear and branched aliphatic alkanes with lower activity.

[Orthologs]
- butane monooxygenase alpha subunit (bmoX, K21317)
- butane monooxygenase gamma subunit (bmoZ, K21319)
- butane monooxygenase beta subunit (bmoY, K21318)

[History]
- EC 1.14.13.230 created 2016

[References]
- Sluis MK et al. Molecular analysis of the soluble butane monooxygenase from 'Pseudomonas butanovora'. Microbiology 148:3617-29 (2002) PMID:12427952
- Dubbels BL et al. Butane monooxygenase of 'Pseudomonas butanovora': purification and biochemical characterization of a terminal-alkane hydroxylating diiron monooxygenase. Microbiology 153:1808-16 (2007) PMID:17526838
- Doughty DM et al. Evidence for involvement of copper ions and redox state in regulation of butane monooxygenase in Pseudomonas butanovora. J Bacteriol 190:2933-8 (2008) PMID:18281403
- Cooley RB et al. Kinetic characterization of the soluble butane monooxygenase from Thauera butanivorans, formerly 'Pseudomonas butanovora'. Microbiology 155:2086-96 (2009) PMID:19383682
